Oral GSH has been shown to restore Beta-cell function, improve insulin secretion, and attenuate oxidative damage, which may delay the progression of complications in T2D [157]
Impact of reactive oxygen species on bone regeneration in diabetes: Mechanisms and therapeutic strategies. Keyue Tian, et al. Redox Biol. 2025 Dec;88(NA). PMC12685558, F7

Oral GSH has been shown to restore β-cell function, improve insulin secretion, and attenuate oxidative damage, which may delay the progression of complications in T2D [157]. Meanwhile, supplementation with GSH precursors similarly promotes GSH synthesis and reduces levels of lipid peroxidation products [158]. Metformin inhibits hepatic gluconeogenesis, reduces hepatic glucose output, enhances glycogen synthesis in muscle, improves insulin sensitivity, and increases GLP-1 levels [159]. It prevents MGO-induced ROS production, enhances signaling through the PI3K/Akt and Nrf2/HO-1 pathways, and boosts downstream antioxidant capacity, thereby inhibiting apoptosis. Additionally, metformin suppresses mitochondrial dysfunction and reduces apoptotic signaling by modulating the Bax/Bcl-2 ratio and inhibiting caspase-3 activation [160,161]

Text mining of the figure suggests these Homo sapiens genes: BAX, BCL2, NAMPT
